MNXR167279: reaction in the MetaNetX namespace

Reaction: 1-(9Z)-octadecenoyl-2-(9Z,12Z)-octadecadienoyl-sn-glycero-3-phosphate (MNXM66670) + CoA (MNXM727276) = 1-(9Z-octadecenoyl)-sn-glycero-3-phosphate (MNXM734215) + (9Z,12Z)-octadecadienoyl-CoA (MNXM735506)
Mass and charge balanced.
Compounds:
- 1-(9Z)-octadecenoyl-2-(9Z,12Z)-octadecadienoyl-sn-glycero-3-phosphate (MNXM66670; chebi:74563), C39H69O8P, charge -2, SMILES CCCCC/C=C\C/C=C\CCCCCCCC(=O)O[C@H](COC(=O)CCCCCCC/C=C\CCCCCCCC)COP(=O)([O-])[O-]
- CoA (MNXM727276; chebi:57287), C21H32N7O16P3S, charge -4, SMILES CC(C)(COP(=O)([O-])OP(=O)([O-])OC[C@H]1O[C@@H](N2C=NC3=C2N=CN=C3N)[C@H](O)[C@@H]1OP(=O)([O-])[O-])[C@@H](O)C(=O)NCCC(=O)NCCS
- 1-(9Z-octadecenoyl)-sn-glycero-3-phosphate (MNXM734215; chebi:74544), C21H39O7P, charge -2, SMILES CCCCCCCC/C=C\CCCCCCCC(=O)OC[C@@H](O)COP(=O)([O-])[O-]
- (9Z,12Z)-octadecadienoyl-CoA (MNXM735506; chebi:57383), C39H62N7O17P3S, charge -4, SMILES CCCCC/C=C\C/C=C\CCCCCCCC(=O)SCCNC(=O)CCNC(=O)[C@H](O)C(C)(C)COP(=O)([O-])OP(=O)([O-])OC[C@H]1O[C@@H](N2C=NC3=C2N=CN=C3N)[C@H](O)[C@@H]1OP(=O)([O-])[O-]

The same reaction in each source database:
- Rhea 37159: 1-(9Z-octadecenoyl)-sn-glycero-3-phosphate + (9Z,12Z)-octadecadienoyl-CoA = 1-(9Z)-octadecenoyl-2-(9Z,12Z)-octadecadienoyl-sn-glycero-3-phosphate + CoA
